Pathway figure: Identification of Interleukin-1-Beta Inhibitors in Gouty Arthritis Using an Integrated Approach Based on Network Pharmacology, Molecular Docking, and Cell Experiments
Paper: Identification of Interleukin-1-Beta Inhibitors in Gouty Arthritis Using an Integrated Approach Based on Network Pharmacology, Molecular Docking, and Cell Experiments. Liying Zeng, et al. Evid Based Complement Alternat Med. 2022;2022:2322417. PMC9526673, F6
Candidate Homo sapiens genes, from OCR of the figure and alias matching: PELO, TRA, TH
Candidate Mus musculus genes, from OCR of the figure and alias matching: Pelo, cri, pl, asa, thf, ap, Th

Caption: The IL-17 signaling pathway of potential targets of TFDC in GA. Arrows indicate upstream and downstream relationships between targets. The red color represents TFDC-related targets in the network.
